Receptor: GRF6
Organism: Arabidopsis thaliana
Protein name: 14-3-3-like protein G-BOX factor 14 lambda

Ligands in cell-cell communication lists:
- AtCDC48B: listed by PlantPhoneDB; from plant.MAP
- AtCDC48C: listed by PlantPhoneDB; from plant.MAP